3,3',4,4'-tetrabromobiphenyl
Mus musculus, Comparative Toxicogenomics Database, MeSH C036685

3,3',4,4'-tetrabromobiphenyl results in increased activity of protein:
- Ahr (PMID 28669845)
